MNXR99122: Hexacosanoate n C260 exchange

Reaction: hexacosanoate [side 1] = hexacosanoate [side 2]
Mass and charge balanced. Transport between compartments.

The same reaction in each source database:
- BiGG EX_hexc_e (Hexacosanoate n C260 exchange): Hexacosanoate  n C260  C26H51O2 [model boundary] = Hexacosanoate  n C260  C26H51O2 [extracellular]
- BiGG FA260tp (Fatty acid peroxisomal transport): Hexacosanoate  n C260  C26H51O2 [peroxisome] = Hexacosanoate  n C260  C26H51O2 [cytosol]
- BiGG HEXCt (Fatty acid transport via diffusion): Hexacosanoate  n C260  C26H51O2 [cytosol] = Hexacosanoate  n C260  C26H51O2 [extracellular]
- ModelSEED rxn09841 (fatty acid peroxisomal transport; FA260tp; fatty acid transport): hexacosanoate [inside] = hexacosanoate [outside]
- VMH HEXCt: cerotate [extracellular] => cerotate [cytosol]
- VMH HMR_9764: cerotate [lysosome] => cerotate [cytosol]
